cinnamic acid
Rattus norvegicus, Comparative Toxicogenomics Database, MeSH C029010

Interactions in context:
- cinnamic acid inhibits the reaction [Glucose results in increased expression of BAX protein] (PMID 30144576)
- cinnamic acid inhibits the reaction [Glucose results in decreased expression of BCL2 protein] (PMID 30144576)
- cinnamic acid inhibits the reaction [Glucose results in increased activity of CASP3 protein] (PMID 30144576)
- cinnamic acid inhibits the reaction [Cisplatin results in decreased activity of CAT protein] (PMID 23959918)
- cinnamic acid inhibits the reaction [Glucose results in increased expression of DNM1L protein] (PMID 30144576)
- cinnamic acid inhibits the reaction [Glucose results in increased expression of FIS1 protein] (PMID 30144576)
- cinnamic acid inhibits the reaction [Glucose results in decreased expression of MFN2 protein] (PMID 30144576)
- cinnamic acid inhibits the reaction [Glucose results in increased expression of NPPA protein] (PMID 30144576)
- cinnamic acid inhibits the reaction [Glucose results in decreased expression of OPA1 protein] (PMID 30144576)
- cinnamic acid promotes the reaction [SLC22A7 protein results in increased export of Orotic Acid] (PMID 22981274)

Effects on cell and tissue processes:
- cinnamic acid inhibits the reaction [Glucose affects calcium ion homeostasis], in Heart, Myoblasts, Cell Line (PMID 30144576)
- cinnamic acid inhibits the reaction [Glucose results in increased cell death], in Heart, Myoblasts, Cell Line (PMID 30144576)
- cinnamic acid inhibits the reaction [Glucose results in decreased cell growth], in Heart, Myoblasts, Cell Line (PMID 30144576)
- cinnamic acid inhibits the reaction [Glucose results in decreased glutathione biosynthetic process], in Heart, Myoblasts, Cell Line (PMID 30144576)
- cinnamic acid inhibits the reaction [Glucose results in increased lipid catabolic process], in Heart, Myoblasts, Cell Line (PMID 30144576)
- [[Dietary Sucrose co-treated with lard] affects metabolic process] which results in increased abundance of cinnamic acid, in Serum (PMID 32581811)
- nuciferine inhibits the reaction [[[Dietary Sucrose co-treated with lard] affects metabolic process] which results in increased abundance of cinnamic acid], in Serum (PMID 32581811)
- cinnamic acid inhibits the reaction [Glucose results in increased protein oxidation], in Heart, Myoblasts, Cell Line (PMID 30144576)
- cinnamic acid inhibits the reaction [Glucose results in increased reactive oxygen species biosynthetic process], in Heart, Myoblasts, Cell Line (PMID 30144576)
- cinnamic acid inhibits the reaction [Glucose affects regulation of mitochondrial membrane potential], in Heart, Myoblasts, Cell Line (PMID 30144576)
- cinnamic acid inhibits the reaction [Glucose results in increased sorbitol biosynthetic process], in Heart, Myoblasts, Cell Line (PMID 30144576)
- cinnamic acid inhibits the reaction [Glucose results in increased superoxide anion generation], in Heart, Myoblasts, Cell Line, Mitochondria (PMID 30144576)
- cinnamic acid inhibits the reaction [Glucose results in decreased superoxide dismutase activity], in Heart, Myoblasts, Cell Line (PMID 30144576)
